TOP1 (topoisomerase (DNA) I)
Signalling relations curated in SPIKE. Organism: Homo sapiens.

- Member of: TOP1-3'ssDNA (complex)
- Upstream: ABL1 activates (+) TOP1 by transcription regulation [Colicelli 2010, PMID 20841568] [Yu 2004, PMID 15448168]
- Upstream: NONO activates (+) TOP1 [Straub 2000, PMID 10858305]
- Upstream: ATM regulates (effect not stated) TOP1 by phosphorylation [Bennetzen 2010, PMID 20164059]
- Upstream: PARP1 inhibits (-) TOP1 by physical interaction [D'Onofrio 2010, PMID 20875401]
- Downstream: TOP1 inhibits (-) the regulation of Damage processing by LIG3 by indirect, acting on LIG3 [Plo 2003, PMID 13679147]
- Downstream: TOP1 inhibits (-) the regulation of Damage processing by LIG1 by mrna stability, acting on LIG1 [Plo 2003, PMID 13679147]
- Downstream: TOP1 inhibits (-) the regulation of the regulation of End of the repair process by SSB by LIG1 by indirect, acting on LIG1 [Malanga 2004, PMID 14699148] [Plo 2003, PMID 13679147]
- Downstream: TOP1 activates (+) SSB [Malanga 2004, PMID 14699148]
- Downstream: TOP1 inhibits (-) the regulation of Damage processing by LIG3-XRCC1 by indirect, acting on LIG3 [Plo 2003, PMID 13679147]
- Downstream: TOP1 inhibits (-) the regulation of the regulation of End of the repair process by SSB by LIG3 by indirect, acting on LIG3 [Plo 2003, PMID 13679147]
- Interacts with: DDX23 (Y2H) [PMID 17145710]; CK2 (IP) [PMID 12841581]; PA2G4 (Y2H) [PMID 17145710]; MKI67 (Y2H) [PMID 17145710]; DHX9 (Y2H) [PMID 17145710]; PRKDC (Y2H) [PMID 17145710]; NOP2 (Y2H) [PMID 17145710]; HNRNPU (Y2H) [PMID 17145710]; NUCLEOLIN (Y2H) [PMID 9512561, 17145710]; HNRNPL (Y2H) [PMID 17145710]; DDX21 (Y2H) [PMID 17145710]; SNRPA1 (Y2H) [PMID 17145710]; HNRNPA2B1 (Y2H) [PMID 17145710]; NAT10 (Y2H) [PMID 17145710]; HNRNPA3 (Y2H) [PMID 17145710]; dsDNA [PMID 14699148]; PRPF8 (Y2H) [PMID 17145710]; H1-10 (Y2H) [PMID 17145710]; NONO (Y2H) [PMID 17145710]; SNRNP200 (Y2H) [PMID 17145710]; SF3B1 (Y2H) [PMID 17145710]; SFPQ (Y2H) [PMID 17145710]; HNRNPA1 (Y2H) [PMID 17145710]; SRSF1 (Y2H) [PMID 17145710]; TP53 (IP) [PMID 16713569]
- Interacts with: TOP2A (Y2H) [PMID 17145710]; HNRNPK (Y2H) [PMID 17145710]; H1-2 (Y2H) [PMID 17145710]; ELAVL1 (Y2H) [PMID 17145710]; ALK (Y2H) [PMID 17145710]; DDX17 (Y2H) [PMID 17145710]; SSB [PMID 14699148]; UBE2I (IP) [PMID 16713569]; PARP1 (Y2H) [PMID 14699148, 15911331, 17145710]; TOPBP1 (IP) [PMID 17006541]; EFTUD2 (Y2H) [PMID 17145710]